Mir7b (MGI:MGI:3619435)
GO-CAM causal activity model. Organism: Mus musculus.

Annotated activities:
- Mir7b acts causally upstream of or within cellular response to lipopolysaccharide [direct assay: PMID 21247879]
- Mir7b acts causally upstream of or within cellular response to leukemia inhibitory factor [expression pattern: PMID 20439489]
- Mir7b acts causally upstream of or within long-term synaptic potentiation [expression pattern: PMID 25858512]
- Mir7b acts causally upstream of or within negative regulation of translation [direct assay: PMID 17028171]
- Mir7b acts causally upstream of or within cellular hyperosmotic salinity response [direct assay: PMID 17028171]